Reaction: adenosine 3',5'-bisphosphate (MNXM1103458) + sulfite (MNXM726339) + glutaredoxin (oxidized) (MNXM729081) = 3'-phosphoadenylyl sulfate (MNXM1104555) + glutaredoxin (reduced) (MNXM741339)
Not balanced or not checked.
Compounds:
- adenosine 3',5'-bisphosphate (MNXM1103458; chebi:58343), C10H11N5O10P2, charge -4, SMILES NC1=NC=NC2=C1N=CN2[C@@H]1O[C@H](COP(=O)([O-])[O-])[C@@H](OP(=O)([O-])[O-])[C@H]1O
- sulfite (MNXM726339; chebi:17359), O3S, charge -2, SMILES O=S([O-])[O-]
- glutaredoxin (oxidized) (MNXM729081; seedM:cpd15480)
- 3'-phosphoadenylyl sulfate (MNXM1104555; chebi:58339), C10H11N5O13P2S, charge -4, SMILES NC1=NC=NC2=C1N=CN2[C@@H]1O[C@H](COP(=O)([O-])OS(=O)(=O)[O-])[C@@H](OP(=O)([O-])[O-])[C@H]1O
- glutaredoxin (reduced) (MNXM741339; seedM:cpd15481)

The same reaction in each source database:
- ModelSEED: 3-phosphoadenylylsulfate + glutaredoxin (reduced) = Adenosine 3-5-bisphosphate + H+ + Sulfite + glutaredoxin (oxidized)

Names: phosphoadenylyl-sulfate reductase (glutaredoxin); PAPSR2; phosphoadenylyl-sulfate reductase (thioredoxin)
EC numbers: 1.8.4.8 (phosphoadenylyl-sulfate reductase (thioredoxin))
Source identifiers: ModelSEED rxn09069
MetaNetX MNXR145908
